iNJ661: Arginine and Proline Metabolism
Organism: Mycobacterium tuberculosis H37Rv
12 reactions and 6 genes.

reaction | equation | compartment | EC | gene rule | PMID
ORNTA: Ornithine transaminase | 2-Oxoglutarate + Ornithine → L-Glutamate 5-semialdehyde + L-Glutamate | cytosol | 2.6.1.13 | Rv2322c and Rv2321c | -
G5SADs: L-glutamate 5-semialdehyde dehydratase (spontaneous) | L-Glutamate 5-semialdehyde → 1-Pyrroline-5-carboxylate + H2O + H+ | cytosol | - | - | -
P5CRx: Pyrroline-5-carboxylate reductase(nadh) | 1-Pyrroline-5-carboxylate + 2 H+ + NADH → NAD+ + L-Proline | cytosol | 1.5.1.2, 1.5.99.8 | proC | -
PROD2: Proline dehydrogenase | FAD + L-Proline → 1-Pyrroline-5-carboxylate + FADH2 + H+ | cytosol | 1.5.-.-, 1.5.99.8 | Rv1188 | -
P5CR: Pyrroline-5-carboxylate reductase | 1-Pyrroline-5-carboxylate + 2 H+ + NADPH → NADP+ + L-Proline | cytosol | 1.5.1.2 | proC | -
OCBT: Ornithine carbamoyltransferase | Carbamoyl phosphate + Ornithine ⇌ L-Citrulline + H+ + Phosphate | cytosol | 2.1.3.3 | argF | -
ARGDr: Arginine deiminase | L-Arginine + H2O ⇌ L-Citrulline + Ammonium | cytosol | 3.5.3.6 | arcA | -
AST: Arginine succinyltransferase | L-Arginine + Succinyl-CoA → CoA + H+ + N2-Succinyl-L-arginine | cytosol | 2.3.1.109 | - | -
SADH: Succinylarginine dihydrolase | 2 H2O + 2 H+ + N2-Succinyl-L-arginine → CO2 + 2 Ammonium + N2-Succinyl-L-ornithine | cytosol | 3.5.3.23 | - | -
SOTA: Succinylornithine transaminase | 2-Oxoglutarate + N2-Succinyl-L-ornithine → L-Glutamate + N2-Succinyl-L-glutamate 5-semialdehyde | cytosol | 2.6.1.81 | - | -
SGSAD: Succinylglutamic semialdehyde dehydrogenase | H2O + NAD+ + N2-Succinyl-L-glutamate 5-semialdehyde → 2 H+ + NADH + N2-Succinyl-L-glutamate | cytosol | 1.2.1.71 | - | -
SGDS: Succinylglutamate desuccinylase | H2O + N2-Succinyl-L-glutamate → L-Glutamate + Succinate | cytosol | 3.5.1.96 | - | -